The V-type ATPase assembly factor, ATP6AP1 (ATP6AP1) Family (TC 8.A.107)

Transporter Classification Database family. Class 8: Accessory Factors Involved in Transport; subclass 8.A: Auxiliary transport proteins. 12 transport systems.

8.A.107.1.1  ATP6AP1 (ATP6IP1, ATP6S1, VATPS1), an accesory protein that functions in a complex with ATP6AP2 to facilitate assembly of V-type ATPases in eukaryotes (Guida et al. 2018).
Example: ATP6AP1 of Homo sapiens
Protein: ATP6AP1 (Q15904) - V-type proton ATPase subunit S1 - Homo sapiens (Human) - 2 TMS - Endoplasmic reticulum membrane / Single-pass membrane protein

8.A.107.1.2  ATP6AP1 pf 459 aas and 2 TMSs, N- and C-terminal. Functions together with ATP6AP2 as an assemby factor for V-type ATPases in the plasma membrane ().
Example: ATP6AP1 of Danio rerio (Zebrafish) (Brachydanio rerio)
Protein: Q8JIU5 - H+ transporting lysosomal ATPase subunit 1 - Danio rerio (Zebrafish) - 2 TMS

8.A.107.1.3  AC45 or ATP6AP1 chaparone protein of the V-type ATPase (Schoonderwoert and Martens 2002). ATP6AP2 mutations impair protein stability and the interaction with ATP6AP1, a constituent of the V0-ATPase assembly complex. Missense mutations in ATP6AP2 lead to impaired V-ATPase assembly and subsequent defects in glycosylation and autophagy (Rujano et al. 2017).
Example: AC45 of Drosophila melanogaster
Protein: VhaAC45 (Q7JR49) - V-type proton ATPase subunit S1 - Drosophila melanogaster (Fruit fly) - 1 TMS

8.A.107.1.4  V-type ATPase accessory protein, Vha-19, of 451 aas and 2 TMSs, N- and C-terminal.
Example: Vha-19 of Caenorhabditis elegans
Protein: vha-19 (Q9TYW1) - V-type proton ATPase subunit S1 - Caenorhabditis elegans - 1 TMS

8.A.107.1.5  Uncharacterized protein of 412 aas and 2 TMSs, N- and C-terminal.
Example: UP of Parasteatoda tepidariorum (common house spider)
Protein: XP_015912019.1 - uncharacterized protein LOC107442870 isoform X1 - Parasteatoda tepidariorum - 2 TMS

8.A.107.2.1  Uncharacterized protein of 286 aas and 1 C-terminal TMS.
Example: UP of Aspergillus niger
Protein: A2R1C9 - Aspergillus niger contig An13c0040, genomic contig - Aspergillus niger (strain CBS 513.88 / FGSC A1513) - 1 TMS

8.A.107.2.2  Uncharacterized protein of 270 aas and 2 TMSs, N- and C-terminal.
Example: UP of Mycena chlorophos
Protein: GAT51473.1 - predicted protein - Mycena chlorophos - 1 TMS

8.A.107.2.3  Uncharacterized protein of 266 aas and 2 TMSs, N- and C-terminal.
Example: UP of Lichtheimia ramosa
Protein: CDS10596.1 - hypothetical protein LRAMOSA11082 - Lichtheimia ramosa - 2 TMS

8.A.107.3.1  Uncharacterized protein of 713 aas and 2 TMSs, N- and C-terminal.
Example: UP of Planoprotostelium fungivorum
Protein: PRP85763.1 - hypothetical protein PROFUN_06357 - Planoprotostelium fungivorum - 2 TMS

8.A.107.3.2  Uncharacterized protein of 297 aas and 2 TMSs, N- and C-terminal.
Example: UP of Tieghemostelium lacteum
Protein: KYQ99916.1 - hypothetical protein DLAC_11566 - Tieghemostelium lacteum - 2 TMS

8.A.107.3.3  Uncharacterized protein of 316 aas and 2 TMSs, N- and C-terminal.
Example: UP of Phytophthora sojae (Soybean stem and root rot agent) (Phytophthora megasperma f. sp. glycines)
Protein: G4YGH7 - Uncharacterized protein - Phytophthora sojae (strain P6497) (Soybean stem and root rot agent) - 3 TMS

8.A.107.4.1  Uncharacterized protein of 319 aas and 2 TMSs, N- and C-terminal.
Example: UP of Camelina sativa
Protein: XP_010480094.1 - PREDICTED: uncharacterized protein LOC104758837 - Camelina sativa - 2 TMS